Pathway figure: Role of ethylene signaling in seed germination under salinity stress
Paper: Ethylene: A Master Regulator of Salinity Stress Tolerance in Plants. Riyazuddin Riyazuddin, et al. Biomolecules. 2020 Jun;10(6):959. PMC7355584, F1
Candidate Homo sapiens genes, from OCR of the figure and alias matching: MECR, SLC31A1, ELN, COP1, ETF1, ZFP36L2

Caption: Role of ethylene signaling in seed germination under salinity stress. Ethylene induced by salinity stress activates the signaling pathway by inhibiting the active receptors and by releasing the Constitutive Triple Response1 (CTR1). Salinity-induced ethylene signal is transduced mainly through the classical receptors–CTR1-Ethylene-Insensitive2 (EIN2)-EIN3 pathway to regulate many effectors involved in plant growth and salinity response. EIN3/EIN3-Like (EIL) promotes the entry of Constitutive Photomorphogenesis1 (COP1) into the nucleus and degrades the Elongated Hypocotyl5 (HY5) protein, which inhibits seed germination by upregulating ABI5 gene expression. Degradation of HY5 inhibits the expression of ABI5 and ultimately induced seed germination under salinity stress. On the other hand, EIN3/EIL also directly induces seed germination by scavenging reactive oxygen species (ROS) through upregulating peroxidase activities.
